CDS1 (SGD:S000000233)
Organism: Saccharomyces cerevisiae S288C
Type: Gene Ontology causal activity model

Annotated activities:
- CDS1 acts in CDP-diacylglycerol biosynthetic process [PMID 2832385]
- CDS1 acts in phosphatidylinositol metabolic process [PMID 8557688]
- CDS1 acts in phosphatidylserine metabolic process [PMID 2832385]
- CDS1 has phosphatidate cytidylyltransferase activity [PMID 8557688]
Other statements:
- CDS1 (located in Golgi to plasma membrane transport vesicle) [PMID 2163397]
- CDS1 (located in endoplasmic reticulum) [PMID 23623749]